# JNJ-64264681
Type: synthetic organic

Targets:
- BLK proto-oncogene, Src family tyrosine kinase [BLK] (inhibitor, inhibition; pIC50 5.5; human; PMID 36314537)
- BMX non-receptor tyrosine kinase [BMX] (inhibitor, inhibition; pIC50 6.8; human; PMID 36314537)
- Bruton tyrosine kinase [BTK] (inhibitor, inhibition; pKi 7.3; human; PMID 36314537)
- Bruton tyrosine kinase [BTK] (inhibitor, inhibition; pIC50 6.2; human; PMID 36314537)
- tec protein tyrosine kinase [TEC] (inhibitor, inhibition; pIC50 6.5; human; PMID 36314537)